D-Glc-beta-(1,4)-Glc-alpha-1-diphosphoundecaprenol (cpd23566) in ModelSEED biochemistry

formula C67H110O17P2, charge -2, mass 1250.0; SMILES C/C=C(/C)CC/C=C(/C)CC/C=C(/C)CC/C=C(/C)CC/C=C(/C)CC/C=C(/C)CC/C=C(/C)CC/C=C(/C)CC/C=C(\C)CC/C=C(\C)CC/C=C(\C)COP(=O)([O-])OP(=O)([O-])O[C@H]1O[C@H](CO)[C@@H](O[C@@H]2O[C@H](CO)[C@@H](O)[C@H](O)[C@H]2O)[C@H](O)[C@H]1O; InChIKey PISUQUAXARITNN-JRSQUVJUSA-L

Synonyms: beta-D-Glc-(1->4)-alpha-D-Glc-PP-Und; beta-D-glucosyl-(1,4)-alpha-D-glucosyl-diphosphoundecaprenol; cellobiosyl-diphosphoundecaprenol

MetaCyc CPD-12768

Formed in:
- alpha-D-glucopyranosyl-diphosphoundecaprenol + UDP-GLUCOSE <=> UDP + H+ + D-Glc-beta-(1,4)-Glc-alpha-1-diphosphoundecaprenol (rxn22140, EC 2.4.1.-)
- UDP-glucose + alpha-D-glucopyranosyl-diphosphoundecaprenol <=> UDP + H+ + D-Glc-beta-(1,4)-Glc-alpha-1-diphosphoundecaprenol (rxn37094, EC 2.4.1.-)
Consumed in:
- GDP-mannose + D-Glc-beta-(1,4)-Glc-alpha-1-diphosphoundecaprenol <=> GDP + H+ + D-Man-alpha-(1,3)-D-Glc-beta-(1,4)-Glc-alpha-1-diphosphoundecaprenol (rxn22135, EC 2.4.1.252)